Left side:
- N-hexacosanoyl-(4R)-hydroxysphinganine [N-hexacosanoylphytosphingosine]: CHEBI:52980; formula C44H89NO4, charge 0; SMILES CCCCCCCCCCCCCCCCCCCCCCCCCC(=O)N[C@@H](CO)[C@H](O)[C@H](O)CCCCCCCCCCCCCC
- O2 [dioxygen]: CHEBI:15379; formula O2, charge 0; SMILES O=O
- 2 x Fe(II)-[cytochrome b5]: GENERIC:10438; reactive part Fe(2+) (CHEBI:29033)
- 2 x H(+) [hydron]: CHEBI:15378; formula H, charge 1; SMILES [H+]
Right side:
- N-(2-hydroxyhexacosanyl)-(4R)-hydroxysphinganine [N-(2-hydroxyhexacosanyl)-(4R)-phytosphingosine]: CHEBI:52374; formula C44H89NO5, charge 0; SMILES CCCCCCCCCCCCCCCCCCCCCCCCC(O)C(=O)N[C@@H](CO)[C@H](O)[C@H](O)CCCCCCCCCCCCCC
- H2O [water]: CHEBI:15377; formula H2O, charge 0; SMILES O
- 2 x Fe(III)-[cytochrome b5]: GENERIC:10439; reactive part Fe(3+) (CHEBI:29034)
Reaction SMILES (left to right): CCCCCCCCCCCCCCCCCCCCCCCCCC(=O)N[C@@H](CO)[C@H](O)[C@H](O)CCCCCCCCCCCCCC.[Fe+2].[Fe+2].O=O.[H+].[H+]>>CCCCCCCCCCCCCCCCCCCCCCCCC(O)C(=O)N[C@@H](CO)[C@H](O)[C@H](O)CCCCCCCCCCCCCC.[Fe+3].[Fe+3].[H]O[H]
Status: approved, chemically balanced.

Enzymes curated in Swiss-Prot (1 proteins, 1 organisms):
- Saccharomyces cerevisiae (strain ATCC 204508 / S288c) (Baker's yeast): SCS7, Ceramide very long chain fatty acid hydroxylase SCS7 (Q03529; physiological direction left-to-right; experimental; PMID:16652392, PMID:9353282, PMID:9368039)

Literature: PMID:9353282, PMID:16652392

These participants make up RHEA:33663: N-hexacosanoyl-(4R)-hydroxysphinganine + 2 Fe(II)-[cytochrome b5] + O2 + 2 H(+) = N-(2-hydroxyhexacosanyl)-(4R)-hydroxysphinganine + 2 Fe(III)-[cytochrome b5] + H2O
